Transcription factor: Thrap3 (thyroid hormone receptor associated protein 3)
Species: Mus musculus
Database: TRRUST v2
Content: regulatory links found by sentence-based text mining and checked by hand

Activated targets (3):
- Fabp4 (fatty acid binding protein 4, adipocyte): PMID 23525231
- Cebpa (CCAAT/enhancer binding protein alpha): PMID 23525231
- Pparg (peroxisome proliferator activated receptor gamma): PMID 23525231
